Text mining of the figure suggests these Drosophila melanogaster genes: gbb, Mad, tkv, wit, Dap160, ee, nwk, slow

Caption: Model of Nervous Wreck function. Nwk binds Dap160, dynamin and Thickveins to negatively regulate the BMP signaling pathway. Because Nwk specifically localizes to Rab11-positive endocytic compartments, we hypothesize that Nwk regulates receptor recycling through an RE-dependent pathway. Shunting Thickveins away from the more rapid RE-independent recycling route would have the effect of reducing plasma membrane receptor concentrations and, thus, neuronal responsiveness to the retrograde BMP signal. Early endosome (EE); Recycling endosome (RE); Wishful Thinking Type II BMP receptor (Wit).
Paper: Satellite signaling at synapses. Kate M. O'Connor-Giles, et al. Fly (Austin). ;2(5):259-261. PMC3744159, F1
Pathway figure: Model of Nervous Wreck function
